MNXR175371: [citrate-(pro-3S)-lyase](acetyl-form) hydrolase

Reaction: 6 acetate (MNXM26) + DEACETYL-CITRATE-LYASE (MNXM507581) = CITRATE-LYASE (MNXM730566) + 6 H2O (WATER)
Not balanced or not checked.
EC numbers: 3.1.2.16 (citrate-lyase deacetylase)

The same reaction in each source database:
- ModelSEED rxn19314 ([citrate-(pro-3S)-lyase](acetyl-form) hydrolase; CITRATE-PRO-3S-LYASE-THIOLESTERASE-RXN.c; [citrate-(pro-3S)-lyase] thiolesterase; acetyl-S-(acyl-carrier protein) enzyme thioester hydrolase; citrate lyase deacetylase; citrate-lyase deacetylase): 6 H2O + CITRATE-LYASE = 6 Acetate + DEACETYL-CITRATE-LYASE
